Caption: Involvement of the PC MDT along the patient journey. The patient journey in PC consists of 4 core steps (initial presentation, diagnosis and staging, treatment decision, and follow-up and monitoring). With rapidly evolving diagnostic and treatment landscapes, MDTs play central roles in addressing challenges and controversies related to the diagnosis, treatment, and monitoring of the disease. These challenges include deciding on which diagnostic tests to complete, interpreting the results of novel genetic testing and imaging, choosing an appropriate course of action when results from novel tests conflict with conventional risk factors, and selecting among multiple medically reasonable treatment options. Typical members of a PC MDT include urologists, med oncs, rad oncs, nurses, and radiologists/NMPs; however, composition of the MDT can vary be center and the extent of disease. Additionally, nuclear medicine specialists, pathologists, genetic counselors, and molecular testing experts will play increasingly prominent roles in current and future practice. aThe treatment decision and follow-up and monitoring steps can be part of a repetitive cycle if a patient’s disease is progressing and/or failing to respond to multiple therapies. bVarying involvement. ADT androgen deprivation therapy, APP advanced practice provider, ARPI androgen receptor pathway inhibitor, AS active surveillance, BT brachytherapy, chemo chemotherapy, CT computed tomography, MDT multidisciplinary team, med onc medical oncologist, MRI magnetic resonance imaging, NMP nuclear medicine physician, PARPi poly (adenosine diphosphate [ADP]) ribose polymerase inhibitors, PC prostate cancer, PCP primary care physician, PET positron emission tomography, PSA prostate-specific antigen, PSMA prostate-specific membrane antigen, rad onc radiation oncologist, RT radiation therapy, TNM tumor-node-metastasis
Paper: Addressing Challenges and Controversies in the Management of Prostate Cancer with Multidisciplinary Teams. Neal D. Shore, et al. Target Oncol. 2022 Nov 18 ;17(6):709-725. PMC9672595, F2
Pathway figure: Addressing Challenges and Controversies in the Management of Prostate Cancer with Multidisciplinary Teams
